# C1b-C2b:*-*:C1b+C1b-C1b+C2b; C1b-C2b:*-*:C1b+C2b-C2b+C1b; C2b-C1b:*-*:C1b+C2b-C2b+C2b; C2b-C1b:*-*:C2b+C2b-C2b+C2b
KEGG reaction class RC01529 (atom-type changes at the reaction centre, the different atoms and the matched atoms)

[Substrate-product pairs]
* (5Z,8Z,11Z,14Z,17Z)-Icosapentaenoic acid / (5Z,7E,9E,14Z,17Z)-Icosapentaenoate

[Reactions]
* (5Z,8Z,11Z,14Z,17Z)-Icosapentaenoic acid <=> (5Z,7E,9E,14Z,17Z)-Icosapentaenoate (R06502)
